# APPBP2-Elongin C-Elongin B E3 ubiquitin ligase complex
Organism: Homo sapiens
Complex Portal accession: CPX-2221
Also called: CRL2(APPBP2) complex; CBC(APPBP2) complex

E3 ubiquitin ligase complex which targets degradation signals (degrons) within the C-termini of substrate proteins in a pathway termed destruction via C-end degrons (DesCEND). The C-degron is generally a motif of fewer than ten residues C-degrons ending with -Arg-X-X-Gly or -Arg-X-X-X-Gly and can be present in full-length proteins, truncated proteins or proteolytically cleaved forms.Targets include PRDM16, thus regulating the biogenesis of beige adipocytes

Properties: The cullin protein (CUL2) acts as an assembly factor that provides a scaffold for assembly of a RING box-domain protein (RBX1), the adaptor subunits (ELOB and ELOC) and a substrate receptor (APPBP2) which in turn recognize specific substrate proteins for ubiquitination.

Gene Ontology: Cul2-RING ubiquitin ligase complex (GO:0031462); ubiquitin protein ligase activity (GO:0061630); ubiquitin-dependent protein catabolic process via the C-end degron rule pathway (GO:0140627)

Components:
- RBX1 (E3 ubiquitin-protein ligase RBX1, UniProt P62877)
- CUL2 (Cullin-2, UniProt Q13617)
- ELOC (Elongin-C, UniProt Q15369)
- ELOB (Elongin-B, UniProt Q15370)
- APPBP2 (Amyloid protein-binding protein 2, UniProt Q92624)

EC: 2.3.2.27
Evidence: biological system reconstruction evidence based on inference from background scientific knowledge used in manual assertion (ECO:0005547)
References: PMID 35978186, PMID 27222660, PMID 32627813, PMID 22649776